# ACVRL1
Organism: Homo sapiens
Identifier: P37023
Protein name: Activin receptor type-1-like

Regulation collected from pathway and interaction resources:
GDF2 (Growth/differentiation factor 2) activates ACVRL1 [BioGRID, CellTalkDB, Fantom5, Guide2Pharma, HINT, HPMR, Ramilowski2015, SIGNOR, Wang, connectomeDB2020, iTALK; PMID 17068149, 25237187, 17311849, 22718755, 32238803]
TGFB1 (Transforming growth factor beta-1 proprotein) acts on ACVRL1 [CellTalkDB, Cui2007, DIP, EMBRACE, Fantom5, HINT, HPMR, HPRD, InnateDB, NetPath, Ramilowski2015, SPIKE, Wang, connectomeDB2020, iTALK; PMID 1071699310716990, 10716993, 10187774, 18333754]
ACVR2B (Activin receptor type-2B) activates ACVRL1 [HINT, SignaLink3, Wang; PMID 22718755, 16446785, 23331499]
BMP10 (Bone morphogenetic protein 10) activates ACVRL1 [CellTalkDB, EMBRACE, Fantom5, Guide2Pharma, HINT, HPMR, Ramilowski2015, SIGNOR, Wang, connectomeDB2020, iTALK; PMID 17068149, 32238803, 35504921]
TGFB3 (Transforming growth factor beta-3 proprotein) acts on ACVRL1 [CellTalkDB, DIP, Fantom5, HPMR, HPRD, Ramilowski2015, Wang, connectomeDB2020, iTALK; PMID 11850637, 10187774, 1]
TGFBR1 (TGF-beta receptor type-1) activates ACVRL1 [HPRD, InnateDB, SignaLink3, Wang; PMID 14580334, 18333754, 23331499]
ACVR2A (Activin receptor type-2A) acts on ACVRL1 [DIP, HINT, HPRD, PhosphoPoint, Wang; PMID 10187774, 8612709]
BAMBI (BMP and activin membrane-bound inhibitor homolog) activates ACVRL1 [SignaLink3; PMID 10519551, 23331499]
PPP1CA (Serine/threonine-protein phosphatase PP1-alpha catalytic subunit) activates ACVRL1 [SignaLink3, Wang; PMID 16571110, 23331499]
SMAD7 (SMAD family member 7) activates (majority of sources) or inhibits ACVRL1 [SignaLink3, Wang; PMID 12023024, 23331499]
Signalling regulators without a cited paper, each activates ACVRL1: ACVR1C [Wang]; BMP2, BMP4, BMP5, BMP6, BMP7, BMP8A, BMP8B [Guide2Pharma]
SP1 (Transcription factor Sp1) induces transcription of ACVRL1 [ExTRI, GEREDB, TRRUST, DoRothEA confidence D; PMID 20587022, 23048070]
AR (Androgen receptor) regulates transcription of ACVRL1 [HTRIdb; PMID 20610535]
FOXP3 (Forkhead box protein P3) regulates transcription of ACVRL1 [HTRIdb; PMID 20554955]
TCF7L2 (Transcription factor 7-like 2) induces transcription of ACVRL1 [ExTRI, NTNU.Curated, TRRUST, DoRothEA confidence D; PMID 20803090]
Binding partners, no direction known: BMPR2 [HINT, Wang; PMID 35504921]; CAV1 [InnateDB, Wang; PMID 18065769]; CSNK2B [Lit-BM-17, Wang; PMID 19592636]; NR1H2 [InnateDB, Lit-BM-17; PMID 12393874]

Intercellular roles and location: adhesion, cell adhesion, cell surface, extracellular, intracellular, plasma membrane, plasma membrane transmembrane, receptor, transmembrane
NetPath pathways: Transforming growth factor beta (TGF-beta) receptor
SignaLink pathways: TGF